JIB-04
Homo sapiens, Comparative Toxicogenomics Database, MeSH C585278

JIB-04 results in increased cleavage of protein:
- CASP3 (PMID 34999051)

JIB-04 results in increased phosphorylation of protein:
- EIF2S1 (PMID 34999051)

JIB-04 results in increased expression of protein:
- TNFRSF10B (PMID 34999051)
